Candidate Homo sapiens genes, from OCR of the figure and alias matching: RAC1, SMAD2, SMAD3, HGF, CDH1, DLX4, ITLN1, CD44, LPA, CCL21, PDK1, WNT5A, FGR, CXCL5, GRB2, VAV2

Caption: CAMs interact with OC cells to promote the metastasis. (A) OC cells secret TGF-β, HGF, PAI-1, DLX-4 to effect CAMs via various signaling pathways. TGF-β activates RAC1/SMAD3 pathway via TGF-βRII to induce CAMs to upregulate fibronectin expression. HGF promotes the premature senescence of normal mesothelial cells by inducing mitochondrial oxidative stress via activating several signaling pathways including p38-MAPK, AKT and NF-κB. PAI-1 and DLX4 induce the expression of IL-8/CXCL5 and IL-1β/CD44 via activating NF-κB signaling. (B) CAMs overexpress ITLN1, IL-8, CCL2, LPA, Wnt5a and HA to effect OC cells by activating several signaling pathways. IL-8 induces the overexpression of PDK1 in OC cells via CXCR1.PDK1 upregulates the expression of α5 and β1 integrin to enhance the adhesion to fibronectin and mesothelial cells. CCL2 facilitates the trans-mesothelial migration and invasion of OC cells via activating p38-MAPK pathway through CCR2. Wnt5a boosts the metastasis of OC cells via activating its downstream effector Src family kinase Fgr. LPA activates ERK and Akt pathway to boost OC cells to adhere to collagen I. HA can bind to CD44v3-Vav2 complex on OC cells to activate Rac1 and Ras pathway signaling. The figure was created with BioRender.com.
Paper: The role of cancer-associated mesothelial cells in the progression and therapy of ovarian cancer. Aiping Zheng, et al. Front Immunol. 2022;13:1013506. PMC9577001, F1
Pathway figure: Cancer-associated mesothelial cells in the progression and therapy of ovarian cancer
